# guanine nucleotide-binding protein G(I)/G(S)/G(T) subunit beta-2
KEGG ortholog K04537
Symbol: GNB2

Pathways:
Ras signaling pathway (map04014)
Chemokine signaling pathway (map04062)
Hormone signaling (map04081)
Neuroactive ligand signaling (map04082)
PI3K-Akt signaling pathway (map04151)
Apelin signaling pathway (map04371)
Circadian entrainment (map04713)
Retrograde endocannabinoid signaling (map04723)
Glutamatergic synapse (map04724)
Cholinergic synapse (map04725)
Serotonergic synapse (map04726)
GABAergic synapse (map04727)
Dopaminergic synapse (map04728)
map04900 (map04900)
Relaxin signaling pathway (map04926)
Morphine addiction (map05032)
Alcoholism (map05034)
Human cytomegalovirus infection (map05163)
Kaposi sarcoma-associated herpesvirus infection (map05167)
Human immunodeficiency virus 1 infection (map05170)
Pathways in cancer (map05200)

Diseases:
Sick sinus syndrome (H00729)
Neurodevelopmental disorder with glutamatergic synapse dysfunction (H02705)
Neurodevelopmental disorder with hypotonia and dysmorphic facies (H02885)

Functional classification:
KEGG Orthology (KO) > Brite Hierarchies > Protein families: signaling and cellular processes > Exosome
KEGG Orthology (KO) > Brite Hierarchies > Protein families: signaling and cellular processes > GTP-binding proteins
Exosome > Exosomal proteins > Proteins found in most exosomes
GTP-binding proteins > Heterotrimeric G-proteins > Beta Subunits > Beta [OT]

Genes in model organisms:
Homo sapiens (human): GNB2
Mus musculus (house mouse): Gnb2
Rattus norvegicus (rat): Gnb2
Danio rerio (zebrafish): gnb2

References:
Fong HK et al. Distinct forms of the beta subunit of GTP-binding regulatory proteins identified by molecular cloning. Proc Natl Acad Sci U S A 84:3792-6 (1987) PMID:3108879
